ModelSEED model template for archaea, version 6. Each reaction is followed by the functional roles that bring it into a model.

O2 + Resacetophenone => Formate + 2 H+ + 4-Hydroxybenzoate (rxn00968; conditional)
NADH + O2 + H+ + Bisphenol A => H2O + NAD + 1,2-Bis(4-hydroxyphenyl)-2-propanol (rxn04692; gapfilling)
1,2-Bis(4-hydroxyphenyl)-2-propanol <=> H2O + 4,4'-Dihydroxy-alpha-methylstilbene (rxn04694; conditional)
O2 + 4,4'-Dihydroxy-alpha-methylstilbene => p-Hydroxybenzaldehyde + 4'-Hydroxyacetophenone (rxn04695; conditional)
NADPH + O2 + 4'-Hydroxyacetophenone => H2O + NADP + 4-Hydroxyphenylacetate (rxn04701; conditional)
H2O + 4-Hydroxyphenylacetate <=> Acetate + Quinol (rxn04702; conditional)
NADH + O2 + H+ + Bisphenol A => H2O + NAD + 2,2-Bis(4-hydroxyphenyl)-1-propanol (rxn04693; conditional)
O2 + 2,2-Bis(4-hydroxyphenyl)-1-propanol => H2O + H+ + 2,2-Bis(4-hydroxyphenyl)-propanoic acid (rxn04696; gapfilling)
NADPH + O2 + H+ + p-Ethylphenol => H2O + NADP + 1-(4'-Hydroxyphenyl)ethanol (rxn04699; conditional)
NAD + 1-(4'-Hydroxyphenyl)ethanol <=> NADH + H+ + 4'-Hydroxyacetophenone (rxn04700; gapfilling)
NADH + O2 + H+ + 2,2-Bis(4-hydroxyphenyl)-1-propanol => H2O + NAD + 2,3-Bis(4-hydroxyphenyl)-1,2-propanediol (rxn04697; gapfilling)

These steps belong to the pathway Bisphenol degradation.